A KEGG reference pathway (all organisms)

## Reactions
  Geraniol => Geranial. Reaction R03581: Geraniol + NADP+ <=> Geranial + NADPH + H+ [EC 1.1.1.183]. Catalysed by alcohol/geraniol dehydrogenase (NADP+) (ahr, K12957). Genes: E. coli ahr.
  Geranial => Geranic acid. Reaction R08086: Geranial + NAD+ + H2O <=> Geranic acid + NADH + H+ [EC 1.2.1.86]. Catalysed by geranial dehydrogenase (geoB, K17832).
  Geranic acid => trans-Geranyl-CoA. Reaction R08097: Geranic acid + CoA <=> trans-Geranyl-CoA + H2O [EC 2.8.3.-].
  Reaction R08098: trans-Geranyl-CoA <=> Geranoyl-CoA [EC 5.2.1.-].
  Geranoyl-CoA => 3-(4-Methylpent-3-en-1-yl)pent-2-enedioyl-CoA. Reaction R03494: ATP + Geranoyl-CoA + HCO3- <=> ADP + Orthophosphate + 3-(4-Methylpent-3-en-1-yl)pent-2-enedioyl-CoA [EC 6.4.1.5]. Catalysed by geranyl-CoA carboxylase alpha subunit (atuF, K13777); geranyl-CoA carboxylase beta subunit (atuC, K13778).
  3-(4-Methylpent-3-en-1-yl)pent-2-enedioyl-CoA => 3-Hydroxy-3-(4-methylpent-3-en-1-yl)glutaryl-CoA. Reaction R03493: 3-Hydroxy-3-(4-methylpent-3-en-1-yl)glutaryl-CoA <=> 3-(4-Methylpent-3-en-1-yl)pent-2-enedioyl-CoA + H2O [EC 4.2.1.57]. Catalysed by isohexenylglutaconyl-CoA hydratase (atuE, K13779).
  3-Hydroxy-3-(4-methylpent-3-en-1-yl)glutaryl-CoA => 7-Methyl-3-oxo-6-octenoyl-CoA. Reaction R08090: 3-Hydroxy-3-(4-methylpent-3-en-1-yl)glutaryl-CoA <=> 7-Methyl-3-oxo-6-octenoyl-CoA + Acetate [EC 4.1.3.26, 4.1.3.4]. Catalysed by hydroxymethylglutaryl-CoA lyase (HMGCL, hmgL, K01640). Genes: human HMGCL, HMGCLL1; Arabidopsis AT2G26800.
  7-Methyl-3-oxo-6-octenoyl-CoA => 5-Methylhex-4-enoyl-CoA. Reaction R08091: 7-Methyl-3-oxo-6-octenoyl-CoA + CoA <=> 5-Methylhex-4-enoyl-CoA + Acetyl-CoA [EC 2.3.1.16]. Catalysed by acetyl-CoA acyltransferase (fadA, fadI, K00632). Genes: E. coli fadI, fadA.
  5-Methylhex-4-enoyl-CoA => (2E)-5-Methylhexa-2,4-dienoyl-CoA. Reaction R08092: 5-Methylhex-4-enoyl-CoA + FAD <=> (2E)-5-Methylhexa-2,4-dienoyl-CoA + FADH2 [EC 1.3.99.-].
  (2E)-5-Methylhexa-2,4-dienoyl-CoA => 3-Hydroxy-5-methylhex-4-enoyl-CoA. Reaction R08093: (2E)-5-Methylhexa-2,4-dienoyl-CoA + H2O <=> 3-Hydroxy-5-methylhex-4-enoyl-CoA [EC 4.2.1.17]. Catalysed by enoyl-CoA hydratase (paaF, echA, K01692); 3-hydroxyacyl-CoA dehydrogenase / enoyl-CoA hydratase / 3-hydroxybutyryl-CoA epimerase (fadJ, K01782); 3-hydroxyacyl-CoA dehydrogenase / enoyl-CoA hydratase / 3-hydroxybutyryl-CoA epimerase / enoyl-CoA isomerase (fadB, K01825). Genes: Arabidopsis ECHIA; E. coli paaF, fadJ, fadB.
  3-Hydroxy-5-methylhex-4-enoyl-CoA => 5-Methyl-3-oxo-4-hexenoyl-CoA. Reaction R08094: 3-Hydroxy-5-methylhex-4-enoyl-CoA + NAD+ <=> 5-Methyl-3-oxo-4-hexenoyl-CoA + NADH + H+ [EC 1.1.1.35]. Catalysed by 3-hydroxyacyl-CoA dehydrogenase (HADH, K00022); 3-hydroxyacyl-CoA dehydrogenase / enoyl-CoA hydratase / 3-hydroxybutyryl-CoA epimerase (fadJ, K01782); 3-hydroxyacyl-CoA dehydrogenase / enoyl-CoA hydratase / 3-hydroxybutyryl-CoA epimerase / enoyl-CoA isomerase (fadB, K01825). Genes: human HADH; E. coli fadJ, fadB.
  5-Methyl-3-oxo-4-hexenoyl-CoA => 3-Methylcrotonyl-CoA. Reaction R08095: 5-Methyl-3-oxo-4-hexenoyl-CoA + CoA <=> 3-Methylcrotonyl-CoA + Acetyl-CoA [EC 2.3.1.16]. Catalysed by acetyl-CoA acyltransferase (fadA, fadI, K00632). Genes: E. coli fadI, fadA.
  Nerol => cis-Citral. Reaction R08083: Nerol + NADP+ <=> cis-Citral + NADPH + H+ [EC 1.1.1.183]. Catalysed by alcohol/geraniol dehydrogenase (NADP+) (ahr, K12957). Genes: E. coli ahr.
  Reaction R08099: cis-Citral <=> Geranial.
  beta-Citronellol => (R)-(+)-Citronellal. Reaction R08084: beta-Citronellol + NADP+ <=> (R)-(+)-Citronellal + NADPH + H+ [EC 1.1.1.183]. Enzyme: geraniol dehydrogenase (NADP+).
  (R)-(+)-Citronellal => Citronellate. Reaction R08087: (R)-(+)-Citronellal + NAD+ + H2O <=> Citronellate + NADH + H+ [EC 1.2.1.-]. Catalysed by citronellol/citronellal dehydrogenase (atuB, K13774); citronellol/citronellal dehydrogenase (atuG, K13775).
  Citronellate => Citronellyl-CoA. Reaction R08088: Citronellate + CoA + ATP <=> Citronellyl-CoA + AMP + Diphosphate [EC 6.2.1.-]. Catalysed by citronellyl-CoA synthetase (atuH, K13776).
  Citronellyl-CoA => Geranoyl-CoA. Reaction R08089: Citronellyl-CoA + Acceptor <=> Geranoyl-CoA + Reduced acceptor [EC 1.3.99.-]. Catalysed by citronellyl-CoA dehydrogenase (atuD, K11731).
  (-)-Citronellol => (S)-(-)-Citronellal. Reaction R08085: (-)-Citronellol + NADP+ <=> (S)-(-)-Citronellal + NADPH + H+ [EC 1.1.1.183]. Enzyme: geraniol dehydrogenase (NADP+).
  (S)-(-)-Citronellal => Citronellate. Reaction R08096: (S)-(-)-Citronellal + NAD+ + H2O <=> Citronellate + NADH + H+ [EC 1.2.1.-]. Catalysed by citronellol/citronellal dehydrogenase (atuB, K13774); citronellol/citronellal dehydrogenase (atuG, K13775).
  Geraniol => Geranial. Reaction R10308: Geraniol + NAD+ <=> Geranial + NADH + H+ [EC 1.1.1.347]. Catalysed by geraniol dehydrogenase (NAD+) (geoA, K19653).
  Reaction R10125: beta-Citronellol + NAD+ <=> (R)-(+)-Citronellal + NADH + H+ [EC 1.1.1.-]. Catalysed by citronellol/citronellal dehydrogenase (atuB, K13774); citronellol/citronellal dehydrogenase (atuG, K13775).
  Reaction R10126: (-)-Citronellol + NAD+ <=> (S)-(-)-Citronellal + NADH + H+ [EC 1.1.1.-]. Catalysed by citronellol/citronellal dehydrogenase (atuB, K13774); citronellol/citronellal dehydrogenase (atuG, K13775).

This pathway is Geraniol degradation.
KEGG reference pathway map00281
Class: Metabolism > Metabolism of terpenoids and polyketides

## Related pathways
  Valine, leucine and isoleucine degradation (map00280)
  Monoterpenoid biosynthesis (map00902)

## Cross-references
  UMBBD: ger cit

## References
  Wolken WA and van der Werf MJ. Geraniol biotransformation-pathway in spores of Penicillium digitatum. Appl Microbiol Biotechnol 57:731-7 (2001) doi:10.1007/s002530100821
  Hoschle B et al. Methylcrotonyl-CoA and geranyl-CoA carboxylases are involved in leucine/isovalerate utilization (Liu) and acyclic terpene utilization (Atu), and are encoded by liuB/liuD and atuC/atuF, in Pseudomonas aeruginosa. Microbiology 151:3649-56 (2005) doi:10.1099/mic.0.28260-0
  Forster-Fromme K et al. Identification of genes and proteins necessary for catabolism of acyclic terpenes and leucine/isovalerate in Pseudomonas aeruginosa. Appl Environ Microbiol 72:4819-28 (2006) doi:10.1128/AEM.00853-06
  Hoschle B and Jendrossek D. Utilization of geraniol is dependent on molybdenum in Pseudomonas aeruginosa: evidence for different metabolic routes for oxidation of geraniol and citronellol. Microbiology 151:2277-83 (2005) doi:10.1099/mic.0.27957-0
  Cantwell SG et al. Biodegradation of acyclic isoprenoids by Pseudomonas species. J Bacteriol 135:324-33 (1978) PMID:681275
  Chavez-Aviles M et al. The bifunctional role of LiuE from Pseudomonas aeruginosa, displays additionally HIHG-CoA lyase enzymatic activity. Mol Biol Rep 37:1787-91 (2010) doi:10.1007/s11033-009-9611-6
